One subsystem of iDPM21RW: Model of Dolosigranulum pigrum 83VPs KB5 (BioModels MODEL2012220003), a genome-scale metabolic model of Dolosigranulum pigrum: 7 reactions and 9 genes.

1. Acetyl-CoA C-acetyltransferase, EC 2.3.1.9
   2 Acetyl-CoA ⇌ Acetoacetyl-CoA + CoA  (cytosol)
   Genes: WP_143333054.1 or WP_143333907.1

2. Acetyl-CoA carboxylase, EC 6.4.1.2
   Acetyl-CoA + ATP + Bicarbonate → ADP + H+ + Malonyl-CoA + Phosphate  (cytosol)
   Genes: WP_112779027.1 or WP_143333039.1 or (WP_112779027.1 and WP_143333038.1) or (WP_112779027.1 and WP_143333039.1) or (WP_112779026.1 and WP_112779027.1 and WP_143333039.1) or (WP_112779027.1 and WP_143333038.1 and WP_143333039.1)

3. B alanine pyruvate aminotransferase, EC 2.6.1.18
   Beta-Alanine + Pyruvate ⇌ L-Alanine + Malonate semialdehyde  (cytosol)

4. Methylglyoxal synthase, EC 4.2.3.3
   Dihydroxyacetone phosphate → Methylglyoxal + Phosphate  (cytosol)
   Genes: WP_077863063.1 (can also be spontaneous)

5. 2-Oxobutanoate formate lyase, EC 2.3.1.-, 2.3.1.54
   2-Oxobutanoate + CoA → Formate + Propanoyl-CoA  (cytosol)
   Genes: WP_111950428.1

6. Propionyl-CoA carboxylase, EC 6.4.1.3
   ATP + Bicarbonate + Propanoyl-CoA → ADP + H+ + (S)-Methylmalonyl-CoA + Phosphate  (cytosol)

7. Phosphate acetyltransferase, EC 2.3.1.8, 2.3.1.222
   Phosphate + Propanoyl-CoA → CoA + Propanoyl phosphate  (cytosol)
   Genes: WP_143333768.1

Subsystem: Propanoate metabolism - Dolosigranulum pigrum